Reaction: Protein N-phosphohistidine + Sorbitol <-> Protein histidine + D-Sorbitol 6-phosphate (SABIO-RK)
Pathways: Fructose and mannose metabolism; Metabolic pathways
KEGG Reaction: R05820